multiple organisms: enzymatic reactions outside pathways, EC 1.17

Source: MetaCyc

Reactions:
- an organic molecule + H2O + 2 oxygen => an alcohol + 2 superoxide + 2 H+ (EC 1.17.3.2; RXN-12615)
   enzyme: xanthine oxidase (superoxide-forming), gene not recorded (protein xanthine oxidase monomer)
   enzyme: xanthine oxidase [Homo sapiens], encoded by XDH
- a ribonucleoside diphosphate + a reduced thioredoxin => a 2'-deoxyribonucleoside 5'-diphosphate + an oxidized thioredoxin + H2O (EC 1.17.4.1; RIBONUCLEOSIDE-DIP-REDUCTI-RXN)
   enzyme: ribonucleotide-diphosphate reductase, gene not recorded (protein class 1d ribonucleotide-diphosphate reductase β subunit + class 1d ribonucleotide-diphosphate reductase α subunit)
   enzyme: ribonucleoside-diphosphate reductase [Escherichia coli], encoded by nrdE (b2675) + nrdF (b2676); located in cytosol
   enzyme: ribonucleoside-diphosphate reductase [Chlamydia trachomatis], encoded by nrdB (CT_828) + nrdA (CT_827); activated by ATP, Mg2+, L-dithiothreitol; inhibited by hydroxyurea, dATP
   enzyme: ribonucleoside-diphosphate reductase [Saccharomyces cerevisiae], encoded by RNR1 (YER070W) + RNR2 (YJL026W) + RNR4 (YGR180C); cofactors: binuclear non-heme iron cluster
   enzyme: ribonucleotide-diphosphate reductase [Saccharomyces cerevisiae], encoded by RNR2 (YJL026W) + RNR4 (YGR180C) + RNR1 (YER070W)
   enzyme: ribonucleoside diphosphate reductase [Arabidopsis thaliana], encoded by RNR1 (At2g21790) + RNR2A (At3g23580); cofactors: binuclear non-heme iron cluster
   enzyme: ribonucleoside-diphosphate reductase [Pyrococcus furiosus], encoded by rnr (PF0440)
   enzyme: ribonucleoside-diphosphate reductase, gene not recorded (protein ribonucleoside-diphosphate reductase β subunit + ribonucleoside-diphosphate reductase α subunit)
   enzyme: ribonucleoside-diphosphate reductase [Homo sapiens], encoded by RRM1 (P23921) + RRM2 (P31350); cofactors: binuclear non-heme iron cluster; located in cytosol
   enzyme: ribonucleoside-diphosphate reductase [Escherichia coli], encoded by nrdA (b2234) + nrdB (b2235); cofactors: Fe2+, Mg2+; activated by ATP; inhibited by peroxynitrite (irreversible), dCDP (competitive), 2'-azido-2'-deoxyuridine-5'-diphosphate, 2'-chloro-2'-deoxyuridine-5'-diphosphate, dATP, cisplatin; located in cytosol
- 7,8-dihydropterin + oxygen => 2-amino-4-oxopteridine + hydrogen peroxide (EC 1.17.3.-; RXN-15269)
   enzyme: dihydropterin oxidase, gene not recorded (protein dihydropterin oxidase subunit); cofactors: FAD; activated by 2-mercaptoethanol, L-dithiothreitol, EDTA; inhibited by Mn2+
   enzyme: enzyme [Drosophila melanogaster], encoded by lix
- (25R)-3α,7α,12α-trihydroxy-5β-cholestanoyl-CoA + H2O + an oxidized unknown electron carrier <=> (24R,25R)-3α,7α,12α,24-tetrahydroxy-5β-cholestanoyl CoA + a reduced unknown electron carrier (EC 1.17.99.3; 1.17.99.3-RXN)
   enzyme: peroxisomal acyl-coenzyme A oxidase [Homo sapiens], encoded by ACOX2 (Q99424); located in peroxisome
- (4S)-limonene + H2O + an oxidized unknown electron carrier => (4S)-perillyl alcohol + a reduced unknown electron carrier (EC 1.17.99.8; RXN-20138)
   enzyme: (4S)-limonene dehydrogenase [Castellaniella defragrans], encoded by ctmB (BN940_14221) + ctmA (BN940_14226); cofactors: FAD
- 2 S-adenosyl-L-methionine + 12-ethyl-8-propylbacteriochlorophyllide c + H2O => 12-ethyl-8-propylbacteriochlorophyllide e + 2 5'-deoxyadenosine + 2 L-methionine + 2 H+ (EC 1.17.98.2; RXN-18421)
   enzyme: 12-ethyl-8-propyl-bacteriochlorophyllide c C-7^1-hydroxylase [Chlorobaculum limnaeum], encoded by bciD (BIU88_11010)
- 4-methylphenol + H2O + 4 oxidized azurin => 4-hydroxybenzaldehyde + 4 reduced azurin + 4 H+ (EC 1.17.9.1; 1.17.99.1-RXN)
   enzyme: 4-cresol dehydrogenase, gene not recorded (protein α subunit of 4-cresol dehydrogenase)
- ferroheme o + H2O + 2 oxidized unknown electron carrier => ferroheme a + 2 reduced unknown electron carrier (EC 1.17.99.9; RXN-18399)
   enzyme: heme a synthase [Bacillus subtilis], encoded by ctaA (BSU14870); cofactors: heme b; located in plasma membrane (sensu Gram-positive Bacteria)
   enzyme: heme a synthase [Homo sapiens], encoded by COX15 (Q7KZN9)
   enzyme: Heme A synthase COX15 [Homo sapiens], encoded by COX15 (O75878); located in mitochondrial inner membrane
- 2,4-xylenol + H2O + 2 oxidized unknown electron carrier <=> 4-hydroxy-3-methylbenzaldehyde + 2 reduced unknown electron carrier (EC 1.17.99.-; RXN-16969)
   enzyme: 4-cresol dehydrogenase [hydroxylating] cytochrome c subunit [Pseudomonas putida], encoded by pchC (P09787)
   enzyme: 4-cresol dehydrogenase [hydroxylating] flavoprotein subunit [Pseudomonas putida], encoded by pchF (P09788)
- 2 S-adenosyl-L-methionine + (31R)-8,12-diethylbacteriochlorophyllide c + H2O => (31R)-8,12-diethylbacteriochlorophyllide e + 2 5'-deoxyadenosine + 2 L-methionine + 2 H+ (EC 1.17.98.2; RXN-18415)
   enzyme: (31R)-8,12-diethyl-bacteriochlorophyllide c C-7^1-hydroxylase [Chlorobaculum limnaeum], encoded by bciD (BIU88_11010)
- 2 S-adenosyl-L-methionine + a bacteriochlorophyllide d + H2O => a bacteriochlorophyllide f + 2 5'-deoxyadenosine + 2 L-methionine + 2 H+ (EC 1.17.98.2; RXN-18422)
   enzyme: bacteriochlorophyllide d C-7^1-hydroxylase [Chlorobaculum limnaeum], encoded by bciD (BIU88_11010)
- 2 S-adenosyl-L-methionine + (31R)-8-ethyl-12-methylbacteriochlorophyllide c + H2O => (31R)-8-ethyl-12-methylbacteriochlorophyllide e + 2 5'-deoxyadenosine + 2 L-methionine + 2 H+ (EC 1.17.98.2; RXN-18419)
   enzyme: (31R)-8-ethyl-12-methyl-bacteriochlorophyllide c C-7^1-hydroxylase [Chlorobaculum limnaeum], encoded by bciD (BIU88_11010)
- 2 S-adenosyl-L-methionine + a bacteriochlorophyllide c + H2O => a bacteriochlorophyllide e + 2 5'-deoxyadenosine + 2 L-methionine + 2 H+ (EC 1.17.98.2; RXN-18413)
   enzyme: bacteriochlorophyllide c C-7^1-hydroxylase [Chlorobaculum limnaeum], encoded by bciD (BIU88_11010)
- 2 S-adenosyl-L-methionine + 12-ethyl-8-isobutylbacteriochlorophyllide c + H2O => 12-ethyl-8-isobutylbacteriochlorophyllide e + 2 5'-deoxyadenosine + 2 L-methionine + 2 H+ (EC 1.17.98.2; RXN-18417)
   enzyme: 12-ethyl-8-isobutyl-bacteriochlorophyllide c C-7^1-hydroxylase [Chlorobaculum limnaeum], encoded by bciD (BIU88_11010)
- (4R)-limonene + H2O + an oxidized unknown electron carrier => (4R)-perillyl alcohol + a reduced unknown electron carrier (EC 1.17.99.8; RXN-20139)
   enzyme: (4R)-limonene dehydrogenase [Castellaniella defragrans], encoded by ctmB (BN940_14221) + ctmA (BN940_14226); cofactors: FAD
- D-ribulose 5-phosphate => 1-deoxy-D-xylulose 5-phosphate (EC 1.17.1.-; RXN0-7141)
   enzyme: D-ribulose 5-phosphate 1-dehydrogenase [Escherichia coli], encoded by yajO (b0419); located in cytosol
- thymine + H2O + an oxidized unknown electron carrier => 5-methyl-barbiturate + a reduced unknown electron carrier + H+ (EC 1.17.99.4; RXN-8646)
   enzyme: thymine dehydrogenase, gene not recorded (protein uracil/thymine oxidase)
